VTA1 (SGD:S000004171)
Organism: Saccharomyces cerevisiae S288C
Type: Gene Ontology causal activity model

Annotated activities:
- VTA1 has ATPase activator activity; input VPS4 [direct assay: PMID 16505166]
- VTA1 acts in late endosome to vacuole transport via multivesicular body sorting pathway [genetic interaction: PMID 16505166]
- VTA1 acts in late endosome to vacuole transport [mutant phenotype: PMID 12953057]
- VTA1 has protein-macromolecule adaptor activity; input VPS4 [direct assay: PMID 16505166]
Other statements:
- VTA1 (located in endosome) [high throughput direct assay: PMID 14562095]
- VTA1 (located in multivesicular body) [direct assay: PMID 14701806]